magnesium transporter NIPA1
KEGG ortholog K19364
Symbol: NIPA1, SLC57A1

## Diseases
  Hereditary spastic paraplegia (H00266)

## Functional classification
  KEGG Orthology (KO) > Brite Hierarchies > Protein families: signaling and cellular processes > Transporters
  Transporters > Solute carrier family (SLC) > SLC57: NiPA-like magnesium transporter

## Genes in model organisms
  Homo sapiens (human): NIPA1
  Mus musculus (house mouse): Nipa1
  Rattus norvegicus (rat): Nipa1
  Danio rerio (zebrafish): nipa1

## Cross-references
  GO: 0015095
  TC: 2.A.7.25.1

## References
  Goytain A et al. NIPA1(SPG6), the basis for autosomal dominant form of hereditary spastic paraplegia, encodes a functional Mg2+ transporter. J Biol Chem 282:8060-8 (2007) doi:10.1074/jbc.M610314200
  Quamme GA. Molecular identification of ancient and modern mammalian magnesium transporters. Am J Physiol Cell Physiol 298:C407-29 (2010) doi:10.1152/ajpcell.00124.2009
